Enfuvirtide
Homo sapiens, Comparative Toxicogenomics Database, MeSH D000077560

Enfuvirtide affects the activity of protein:
- CYP1A2, CYP2C19, CYP2E1 (PMID 15656696)
